Organism: Bos taurus
Source: PhosphoSitePlus kinase-substrate dataset
Notation: residue and position, then seven residues on each side, with modifiable residues in lower case

Substrates (1):
- MBP (myelin basic protein): T64 DGHHAARtTHYGSLP in Myelin_MBP (in vitro, human kinase); T33 FLPRHRDtGILDSLG in Myelin_MBP (in vitro, human kinase); S150 HDAQGtLsKIFKLGG in Myelin_MBP (in vitro, human kinase); S17 sKYLASAstMDHARH in Myelin_MBP (in vitro, human kinase); T18 KYLASAstMDHARHG in Myelin_MBP (in vitro, human kinase); T148 KGHDAQGtLsKIFKL in Myelin_MBP (in vitro, human kinase)

Kinase: CHEK2 (checkpoint kinase 2)
